Enzyme: homogentisate phytyltransferase
EC 2.5.1.115
Class: Transferases > Transferring alkyl or aryl groups, other than methyl groups > Transferring alkyl or aryl groups, other than methyl groups (only sub-subclass identified to date)
Systematic name: phytyl-diphosphate:homogentisate phytyltransferase
Also called: HPT; VTE2 (gene name)

## Reaction
  phytyl diphosphate + homogentisate = diphosphate + 2-methyl-6-phytylbenzene-1,4-diol + CO2

## Reactions in KEGG
  Phytyl diphosphate + Homogentisate <=> 2-Methyl-6-phytylquinol + Diphosphate + CO2 (R07500)

## Substrates
  phytyl diphosphate; homogentisate

## Products
  diphosphate; 2-methyl-6-phytylbenzene-1,4-diol; CO2

## Pathways
  Ubiquinone and other terpenoid-quinone biosynthesis (map00130)
  Metabolic pathways (map01100)
  Biosynthesis of secondary metabolites (map01110)

## Comment
  Requires Mg2+ for activity [3]. Involved in the biosynthesis of the vitamin E tocopherols. While the enzyme from the cyanobacterium Synechocystis PCC 6803 has an appreciable activity with geranylgeranyl diphosphate (EC 2.5.1.116, homogentisate geranylgeranyltransferase), the enzyme from the plant Arabidopsis thaliana has only a low activity with that substrate [1,3,4].

## Orthologs
  homogentisate phytyltransferase / homogentisate geranylgeranyltransferase (HPT, HGGT, K09833): Arabidopsis HPT1

## History
  EC 2.5.1.115 created 2014

## References
  Collakova E and DellaPenna D. Isolation and functional analysis of homogentisate phytyltransferase from Synechocystis sp. PCC 6803 and Arabidopsis. Plant Physiol 127:1113-24 (2001) PMID:11706191
  Savidge B et al. Isolation and characterization of homogentisate phytyltransferase genes from Synechocystis sp. PCC 6803 and Arabidopsis. Plant Physiol 129:321-32 (2002) PMID:12011362
  Sadre R et al. Characterization of homogentisate prenyltransferases involved in plastoquinone-9 and tocochromanol biosynthesis. FEBS Lett 580:5357-62 (2006) PMID:16989822
  Yang W et al. Vitamin E biosynthesis: functional characterization of the monocot homogentisate  geranylgeranyl transferase. Plant J 65:206-17 (2011) PMID:21223386
